Prostaglandin biosynthetic pathway
Identification of Prostaglandin Pathway in Dinoflagellates by Transcriptome Data Mining. Valeria Di Dato, et al. Mar Drugs. 2020 Feb;18(2):109. PMC7073720, F4

Prostaglandin biosynthetic pathway. Enzymes involved in the pathway are reported as underlined text next to the arrows. For the abbreviation, refer to the text (Modified from Di Costanzo et al. 2019 []).

Possible Homo sapiens genes, matched automatically to the figure's text: MT-CO1, MT-CO2, C2, PTGIS, PTGES, PTGDS, PGD
